# BGN
Organism: Homo sapiens
Protein name: Biglycan

Receptors in cell-cell communication lists:
TLR2 (Toll-like receptor 2): listed by Baccin 2019 (via LIANA), CellTalkDB, Cellinker (via LIANA), ConnectomeDB2025, EMBRACE (via LIANA), ICELLNET v2, LIANA consensus, LRdb, NicheNet v2, OmniPath ligrecextra, Ramilowski 2015, connectomeDB2020, iTALK; Innate immune: TLR; secreted ligand; literature supported; PMID 24480070, 16025156, 23350913
TLR4 (Toll-like receptor 4): listed by Baccin 2019 (via LIANA), CellTalkDB, Cellinker (via LIANA), ConnectomeDB2025, EMBRACE (via LIANA), ICELLNET v2, LIANA consensus, LRdb, NicheNet v2, OmniPath ligrecextra, Ramilowski 2015, connectomeDB2020, iTALK; Innate immune: TLR; secreted ligand; literature supported; PMID 24480070, 16025156, 23350913
TLR1 (Toll-like receptor 1): listed by CellTalkDB, EMBRACE (via LIANA), LIANA consensus, LRdb, NicheNet v2, OmniPath ligrecextra, Ramilowski 2015, iTALK; putative; PMID 32196115
LY96 (Lymphocyte antigen 96): listed by CellTalkDB, EMBRACE (via LIANA), LIANA consensus, LRdb, OmniPath ligrecextra, Ramilowski 2015, iTALK; putative; PMID 32196115
FGFR3 (Fibroblast growth factor receptor 3): listed by ConnectomeDB2025, ICELLNET v2, NicheNet v2, connectomeDB2020; Growth factor: FGF family; secreted ligand; PMID 25260943
CD44 (CD44 antigen): listed by ConnectomeDB2025; inferred from the human pair; PMID 30712922
P2RX4 (P2X purinoceptor 4): listed by ConnectomeDB2025; inferred from the human pair; PMID 19605353
P2RX7 (P2X purinoceptor 7): listed by ConnectomeDB2025; inferred from the human pair; PMID 19605353